Relations of Homo sapiens MAGOH in Comparative Toxicogenomics Database, through Pathway Commons
Pathway Commons computed the links between genes from records about chemicals. Many just mean that two genes share a chemical or a treatment in the cited papers.

MAGOH has its state changed by ADIPOQ [PMID 19081562, 27156127]; AKR1C3 [PMID 19010312, 20036328, 27156127]; BMP15 [PMID 22366471, 27156127]; BMP2 [PMID 23313114, 27156127]; CGA [PMID 19501113, 20378682, 22451503, 27156127]; CGB3 [PMID 8263139, 18191855, 19368227, 20130263, 22429990, 22461451 and 2 more]; CGB5 [PMID 8263139, 18191855, 19368227, 20130263, 22429990, 22461451 and 2 more]; CGB8 [PMID 8263139, 18191855, 19368227, 20130263, 22429990, 22461451 and 2 more]; COMT [PMID 15288375, 27156127]; CYP19A1 [PMID 9435150, 16024248, 16030167, 16054388, 16569475, 21259292 and 4 more]; CYP1A1 [PMID 27156127, 31374317]; CYP2C19 [PMID 9714305, 27156127]; ESR1 [PMID 16061840, 27156127]; ESRRA [PMID 20351196, 27156127]; FGF8 [PMID 27156127]; FGF9 [PMID 22798350, 27156127]; FSHB [PMID 8263139, 17028438, 18535249, 19081562, 19501113, 22067323 and 12 more]; GDF9 [PMID 22366471, 27156127]; HSD17B1 [PMID 16054388, 18855374, 27156127]; HSD17B12 [PMID 16166196, 17280614, 17641292, 27156127]; HSD17B2 [PMID 16054388, 27156127]; HSD17B4 [PMID 16054388, 27156127]; HSD17B7 [PMID 16054388, 27156127]; IGF1 [PMID 17656051, 19081562, 21239528, 21315524, 22798350, 23152920 and 2 more]; IGF2 [PMID 24055520, 27156127].
MAGOH has its state changed by LHB [PMID 8263139, 19394185, 23433069, 27156127]; NAMPT [PMID 23315983, 27156127]; PRL [PMID 2943108, 12650681, 27156127]; SULT1E1 [PMID 27156127]; TGFB1 [PMID 18635743, 27156127]; TNF [PMID 16030167, 27156127].
MAGOH is affected by 17beta-estradiol [PMID 27156127]; 2,2',4,4'-Tetrabromodiphenyl ether [PMID 31675489]; 2,3,7,8-tetrachlorodibenzodioxine [PMID 17101203]; 2,4,6-tribromophenol [PMID 31675489]; 2,4-dibromophenyl 2,4,6-tribromophenyl ether [PMID 31675489]; 3,3',5,5'-tetrabromobisphenol A [PMID 31675489]; 4,4'-sulfonyldiphenol [PMID 34186270]; Copper [PMID 24690739]; Resveratrol [PMID 23557933]; Yessotoxin [PMID 30679557]; all-trans-retinoic acid [PMID 16249480, 21934132]; benzo[a]pyrene [PMID 27901495]; benzo[a]pyrene diol epoxide I [PMID 20018196]; bisphenol A [PMID 29275510, 31675489, 33221593, 34186270]; cobalt dichloride [PMID 19376846]; copper(II) oxide [PMID 22077320]; cyclosporin A [PMID 20106945]; decabromodiphenyl ether [PMID 31675489]; disulfiram [PMID 24690739]; piroxicam [PMID 21858171]; torkinib [PMID 30679557]; valproic acid [PMID 25979313, 29154799]; vorinostat [PMID 27188386].
MAGOH is in a complex with ESR1.